WRKY transcription factor 2
KEGG ortholog K18835
Symbol: WRKY2

Pathways
* Plant-pathogen interaction (map04626)

Functional classification
* KEGG Orthology (KO) > Brite Hierarchies > Protein families: genetic information processing > Transcription factors
* Transcription factors > Eukaryotic type > Other transcription factors > WRKY

Genes in model organisms
* Arabidopsis thaliana (thale cress): WRKY2
* Oryza sativa japonica (Japanese rice): 4336126, 4345940, 4347399

References
* Jiang W and Yu D. Arabidopsis WRKY2 transcription factor mediates seed germination and postgermination arrest of development by abscisic acid. BMC Plant Biol 9:96 (2009) doi:10.1186/1471-2229-9-96
